Automatic matches of the figure's words to Homo sapiens gene names (unchecked): ADCY8, ADCY1, ADCY7, ADCY2, ADCY10, FGF8, ADCY6, ADCY4, ADCY3, ABL1, EP300, ADCY9, ADCY5

Caption: FGF8 positively regulates ΔNp63α protein stability in mice embryonic limb buds. FGF8, c-Abl and p300 are component of a regulatory pathway that leads to ΔNp63α stabilization and transcriptional activation in embryonic limb buds. Exposure of AER cells to FGF8 induces a signaling intracellular cascade that activates c-Abl causing ΔNp63α phosphorylation on tyrosine residues. This phosphorylation event is indispensable for the interaction of ΔNp63α with the p300 acetyl-transferases; acetylation of ΔNp63α result in its stabilization and transcriptional activation. In the absence of FGF8, or in the presence of p63 mutations, like the SHFM-associated K193E mutation, this signaling pathway is not active leading to improper expression of genes involved in limb development. This pathway could be relevant for correct AER stratification (in the scheme marked in yellow) ensuring correct limb outgrowth.
Paper: FGF8, c-Abl and p300 participate in a pathway that controls stability and function of the ΔNp63α protein. Michela Restelli, et al. Hum Mol Genet. 2015 Aug 1;24(15):4185-4197. PMC4492388, Figure 7
Pathway figure: FGF8 positively regulates ΔNp63A protein stability in mice embryonic limb buds
